Text mining of the figure suggests these Homo sapiens genes: CDH1, PTEN, CDH2

Caption: Schematic representation of the inhibition of HepG2 cell proliferation and metastasis by SCU. SCU inhibits proliferation and metastasis through suppression of PI3K/Akt/NF-κB signaling pathway by inducing PTEN and regulating EMT markers and migration-related proteins (E-cadherin, N-cadherin, Snail, TIMP2, MMP-2, and MMP-9) in HepG2 cells.
Paper: Inhibition of Cell Proliferation and Metastasis by Scutellarein Regulating PI3K/Akt/NF-κB Signaling through PTEN Activation in Hepatocellular Carcinoma. Sang Eun Ha, et al. Int J Mol Sci. 2021 Aug;22(16):8841. PMC8396260, F9
Pathway figure: Inhibition of Cell Proliferation and Metastasis by Scutellarein Regulating PI3K/Akt/NFKB Signaling through PTEN Activation in Hepatocellular Carcinoma
